Candidate Homo sapiens genes, from OCR of the figure and alias matching: AHR, AAA3, KLF6

Caption: In the NC-XRE pathway, as in the canonical pathway, the AHR is activated by endogenous or exogenous ligands, tostimulate nuclear translocation. Unlike the canonical pathway, the NC-XRE pathway relies on an AHR association with KLF6 and recruitment to NC-XRE binding sites flanking target genes, including PAI-1 and p21cip1.
Paper: Ah Receptor Pathway Intricacies; Signaling Through Diverse Protein Partners and DNA-Motifs. D.P. Jackson, et al. Toxicol Res (Camb). 2015 Sep 1;4(5):1143-1158. PMC4714567, F5
Pathway figure: Ah Receptor Pathway Intricacies; Signaling Through Diverse Protein Partners and DNA-Motifs
